TRNA-queuosine biosynthesis in Psychromonas ingrahamii (strain DSM 17664 / CCUG 51855 / 37)

Class: tRNA modification

Member: NADPH-dependent 7-cyano-7-deazaguanine reductase, gene queF (Ping_2773), UniProt A1SYB5, EC 1.7.1.13
  7-aminomethyl-7-carbaguanine + 2 NADP(+) = 7-cyano-7-carbaguanine + 2 NADPH + 3 H(+) [RHEA:13409]
  Location: Cytoplasm
  Evidence for the pathway: by sequence model
Member: Queuine tRNA-ribosyltransferase, gene tgt (Ping_2214), UniProt A1SWU0, EC 2.4.2.29
  7-aminomethyl-7-carbaguanine + guanosine(34) in tRNA = 7-aminomethyl-7-carbaguanosine(34) in tRNA + guanine [RHEA:24104]
  Cofactors: Zn(2+)
  Function: Catalyzes the base-exchange of a guanine (G) residue with the queuine precursor 7-aminomethyl-7-deazaguanine (PreQ1) at position 34 (anticodon wobble position) in tRNAs with GU(N) anticodons (tRNA-Asp, -Asn, -His and -Tyr). Catalysis occurs through a double-displacement mechanism. The nucleophile active site attacks the C1' of nucleotide 34 to detach the guanine base from the RNA, forming a covalent enzyme-RNA intermediate. The proton acceptor active site deprotonates the incoming PreQ1, allowing a nucleophilic attack on the C1' of the ribose to form the product. After dissociation, two additional enzymatic reactions on the tRNA convert PreQ1 to queuine (Q), resulting in the hypermodified nucleoside queuosine (7-(((4,5-cis-dihydroxy-2-cyclopenten-1-yl)amino)methyl)-7-deazaguanosine).
  Evidence for the pathway: by sequence model
